Regulated entity: 1-acyl-sn-glycerol 3-phosphate
Type: small molecule
Organism: Homo sapiens
Identifier: CHEBI:16975

Curated causal relations that act on it:
- DDHD1 (Phospholipase DDHD1) up-regulates the quantity of 1-acyl-sn-glycerol 3-phosphate (small molecule) by chemical modification.
  Evidence (PMID 22922100; Homo sapiens): Members of the intracellular phospholipase A1 family of proteins have been implicated in organelle biogenesis and membrane trafficking. The mammalian family comprises three members: phosphatidic acid-preferring phospholipase A1 (PA-PIA1)/DDHD1, p125/Sec23ip and KIAA0725p/DDHD2, all of which have a DDHD domain.
- DDHD2 (Triacylglycerol hydrolase DDHD2) up-regulates the quantity of 1-acyl-sn-glycerol 3-phosphate (small molecule) by chemical modification.
  Evidence (PMID 22922100; Homo sapiens): Members of the intracellular phospholipase A1 family of proteins have been implicated in organelle biogenesis and membrane trafficking. The mammalian family comprises three members: phosphatidic acid-preferring phospholipase A1 (PA-PIA1)/DDHD1, p125/Sec23ip and KIAA0725p/DDHD2, all of which have a DDHD domain.
- SEC23IP (SEC23-interacting protein) up-regulates the quantity of 1-acyl-sn-glycerol 3-phosphate (small molecule) by chemical modification.
  Evidence (PMID 22922100; Homo sapiens): Members of the intracellular phospholipase A1 family of proteins have been implicated in organelle biogenesis and membrane trafficking. The mammalian family comprises three members: phosphatidic acid-preferring phospholipase A1 (PA-PIA1)/DDHD1, p125/Sec23ip and KIAA0725p/DDHD2, all of which have a DDHD domain.